One subsystem of Parageobacillus thermoglucosidasius NCIMB 11955 genome-scale model (BioModels BIOMD0000001084), a genome-scale metabolic model of Parageobacillus thermoglucosidasius: 15 reactions and 17 genes.

- Water + FAD => AMP + FMN + H+ in the cytosol. FAD nucleotidohydrolase (EC 3.6.1.18), encoded by RTMO03749. Rhea 13889; KEGG R00160; MetaNetX MNXR99209.
- ATP + FMN => Pyrophosphate + FAD in the cytosol. ATP:FMN adenylyltransferase (EC 2.7.7.2), encoded by RTMO04541 or RTMO01896. Rhea 17237; KEGG R00161; MetaNetX MNXR95501.
- NADH + FMN + H+ => NAD+ + flavin in the cytosol. FMNH2:NAD+ oxidoreductase (EC 1.5.1.41, 1.5.1.42, 1.5.1.36, 1.5.1.39, 1.5.1.-), encoded by RTMO02726 or RTMO02458 or RTMO04489 or RTMO03268 or RTMO00252. Rhea 21620; KEGG R05705; MetaNetX MNXR99607.
- flavin + Oxygen => Dimethylbenzimidazole + D-Erythrose + H+ + dialurate in the cytosol. 5,6-dimethylbenzimidazole synthase (EC 1.13.11.79), encoded by RTMO06173. KEGG R09083.
- NADPH + FMN + H+ => NADP+ + flavin in the cytosol. FMNH2:NADP+ oxidoreductase (EC 1.5.1.38, 1.5.1.39), encoded by RTMO02726 or RTMO02458 or RTMO04489 or RTMO03268 or RTMO00252. Rhea 21624; KEGG R05706; MetaNetX MNXR99597.
- 3 Water + GTP => Pyrophosphate + Formate + 2,5-Diamino-6-(5'-phosphoribosylamino)-4-pyrimidineone + 2 H+ in the cytosol. GTP 7,8-8,9-dihydrolase (diphosphate-forming) (EC 3.5.4.25), encoded by RTMO01075. Rhea 23704; KEGG R00425; MetaNetX MNXR100455.
- Water + 2,5-Diamino-6-(5'-phosphoribosylamino)-4-pyrimidineone + H+ => Ammonium + 5-Amino-6-(5'-phosphoribosylamino)uracil in the cytosol. 2,5-Diamino-6-hydroxy-4-(5-phosphoribosylamino)-pyrimidine 2-aminohydrolase (EC 3.5.4.26), encoded by RTMO01077. Rhea 21868; KEGG R03459; MetaNetX MNXR97435.
- NADPH + 5-Amino-6-(5'-phosphoribosylamino)uracil + H+ => NADP+ + 5-Amino-6-(5'-phosphoribitylamino)uracil in the cytosol. 5-amino-6-(5-phosphoribitylamino)uracil:NADP+ 1-oxidoreductase (EC 1.1.1.193), encoded by RTMO01077. Rhea 17845; KEGG R03458; MetaNetX MNXR95898.
- Water + 5-Amino-6-(5'-phosphoribitylamino)uracil => H+ + Orthophosphate + 4-(1-D-Ribitylamino)-5-amino-2,6-dihydroxypyrimidine in the cytosol. Pyrimidine phosphatase (EC 3.1.3.104), encoded by RTMO01959 or RTMO05107. Rhea 25197; KEGG R07280; MetaNetX MNXR96145.
- 3,4-Dihydroxy-2-butanone + 4-(1-D-Ribitylamino)-5-amino-2,6-dihydroxypyrimidine => 2 Water + H+ + Orthophosphate + 6,7-Dimethyl-8-(1-D-ribityl)lumazine in the cytosol. 5-amino-6-(D-ribitylamino)uracil butanedionetransferase (EC 2.5.1.78), encoded by RTMO12345. Rhea 26152; KEGG R04457; MetaNetX MNXR97501.
- 2 6,7-Dimethyl-8-(1-D-ribityl)lumazine => Riboflavin + 4-(1-D-Ribitylamino)-5-amino-2,6-dihydroxypyrimidine in the cytosol. 6,7-Dimethyl-8-(1-D-ribityl)lumazine:6,7-dimethyl-8-(1-D-ribityl)lumazine 2,3-butanediyltransferase (EC 2.5.1.9), encoded by RTMO01076 or RTMO01074. Rhea 20772; KEGG R00066; MetaNetX MNXR103430.
- ATP + Riboflavin => FMN + ADP in the cytosol. ATP:riboflavin 5-phosphotransferase (EC 2.7.1.26), encoded by RTMO04541 or RTMO01896. Rhea 14357; KEGG R00549; MetaNetX MNXR103429.
- Water + Deamino-NAD+ => AMP + Nicotinate ribonucleotide + H+ in the cytosol. Deamino-NAD+ nucleotidohydrolase (EC 3.6.1.9, 3.6.1.22), encoded by RTMO03749. KEGG R03004; MetaNetX MNXR97624.
- D-Ribulose 5-phosphate => 3,4-Dihydroxy-2-butanone + Formate + H+ in the cytosol. D-ribulose 5-phosphate formate-lyase (L-3,4-dihydroxybutan-2-one 4-phosphate-forming) (EC 4.1.99.12), encoded by RTMO01075. Rhea 18457; KEGG R07281; MetaNetX MNXR97178.
- FAD + NADH + H+ => NAD+ + FADH2 in the cytosol. Flavin reductase (EC 1.5.1.37, 1.5.1.36, 1.5.1.45), encoded by RTMO06052. Rhea 30150, 30149; KEGG R09748; MetaNetX MNXR99215.

Genes: RTMO01076, RTMO01074, RTMO03749, RTMO04541, RTMO01896, RTMO01075, RTMO01077, RTMO12345, RTMO02726, RTMO02458, RTMO04489, RTMO03268, RTMO00252, RTMO01959, RTMO05107, RTMO06052, RTMO06173

Subsystem: 00740 - Riboflavin metabolism